Impact of M5C writers, readers and erasers on HBV/HCV metabolism
Recent research advances in RNA m5C methylation modification in liver diseases. Wenjuan Chen, et al. Front Mol Biosci. 2025;12(NA). PMC12575196, F3

Impact of M5C writers, readers and erasers on HBV/HCV metabolism. The m5C methylation mediated by the NSUN2 methyltransferase plays a positive regulatory role in HBV RNA replication and expression, as well as in modulating HBV RNA replication through immune pathways. The interaction between the YBX1 reading protein and the NSUN2 methyltransferase with HCV RNA m5C methylation promotes viral replication

Automatic matches of the figure's words to Homo sapiens gene names (unchecked): MAX, E2F1, NSUN2, EGR1, YBX1
